CXCR1 (Homo sapiens): relations recorded in Comparative Toxicogenomics Database
Pathway Commons computed the links between genes from records about chemicals. Many just mean that two genes share a chemical or a treatment in the cited papers.

CXCR1 changes the state of ALG2 [PMID 11298490, 12055238, 18997320]; ALOX5 [PMID 7577949, 11298490, 12055238]; ALPP [PMID 11298490, 12055238, 16815919]; ANXA5 [PMID 11298490, 11578147, 12055238, 16076491]; AOC1 [PMID 11298490, 12055238, 12072962]; BID [PMID 11298490, 12055238, 19284563]; CALM1 [PMID 11298490, 12055238, 15381065, 15628869]; CAPN1 [PMID 11298490, 12055238, 31398423]; CASR [PMID 11298490, 12055238]; CDK5R1 [PMID 11298490, 12055238, 18242949]; CP [PMID 11298490, 12055238, 17242517]; EP300 [PMID 24632381, 29751399]; F8 [PMID 11298490, 11513607, 12055238]; GABBR1 [PMID 11298490, 12055238, 15627515]; GABBR2 [PMID 11298490, 12055238, 15627515]; GAST [PMID 9277405, 11298490, 12055238]; IL1B [PMID 11298490, 12055238, 21320518]; IL2 [PMID 11298490, 12055238, 21320518]; ITGB1BP2 [PMID 11298490, 12055238, 23184943]; ITIH1 [PMID 11298490, 12055238, 16768462]; ITIH2 [PMID 11298490, 12055238, 16768462]; LYZ [PMID 28625800, 29751399]; MARCO [PMID 11298490, 12055238, 18836211]; MGP [PMID 11298490, 12055238, 18369157]; MMP2 [PMID 11298490, 12055238, 22314268].
CXCR1 changes the state of MMP9 [PMID 11298490, 12055238, 22314268]; NFE2L2 [PMID 24632381, 29751399]; OCLN [PMID 11054866, 11298490, 12055238]; PCDH19 [PMID 11298490, 12055238, 18469813]; PRL [PMID 6197504, 11298490, 12055238]; PRLR [PMID 6197504, 11298490, 12055238]; PTK2 [PMID 10640419, 11054866, 11298490, 12055238, 29803841]; RYR1 [PMID 11298490, 12055238, 15381065, 15628869]; S100A13 [PMID 11298490, 12055238, 16766622]; S100A2 [PMID 11298490, 12055238, 17239974]; S100A8 [PMID 11298490, 12055238, 17050004]; S100A9 [PMID 11298490, 12055238, 17050004]; SOD1 [PMID 11298490, 12055238]; SUGT1 [PMID 11298490, 12055238, 23184943]; TJP1 [PMID 11054866, 11298490, 12055238]; TNFAIP6 [PMID 11298490, 12055238, 16768462]; TNNC1 [PMID 11298490, 12055238, 18212018]; UMOD [PMID 11298490, 12055238, 35263610]; WNT5A [PMID 11298490, 12055238, 24658506].
CXCR1 controls production of Ca ++ [PMID 11298490, 12055238].
CXCR1 has its expression controlled by CXCL8; SOD2 [PMID 21045076]; TNF.
CXCR1 has its state changed by ENPP2 [PMID 16224106].
CXCR1 is affected by 1-chloro-2,4-dinitrobenzene [PMID 33774146]; 17beta-estradiol [PMID 16517565, 19401270]; 2,3,7,8-tetrachlorodibenzodioxine [PMID 16517565]; CGP 52608 [PMID 28238834]; Tolmetin glucuronide [PMID 26528891]; Vitamin E [PMID 19244175]; aflatoxin B1 [PMID 18316174]; all-trans-retinoic acid [PMID 16322068]; benzamide; benzo[a]pyrene [PMID 27901495]; cadmium atom [PMID 36602393]; cadmium dichloride [PMID 12160620]; cinnamaldehyde [PMID 30806763]; curcumin [PMID 12216086]; cytochalasin D [PMID 11145710]; doramapimod [PMID 14997032]; indirubin [PMID 16115123]; ionophore [PMID 15265017]; lipopolysaccharide [PMID 10950785, 11531949, 12880637, 14716737, 14997032, 18557954 and 1 more]; lysophosphatidic acid [PMID 16224106]; methylarsonous acid [PMID 22015448]; nickel atom [PMID 23195993]; nickel dichloride [PMID 33774146]; oleandrin [PMID 24172227]; phorbol 13-acetate 12-myristate [PMID 15265017, 21045076].
CXCR1 is affected by reparixin; resorcinol [PMID 30806763]; sphingosine 1-phosphate [PMID 16224106]; sterol [PMID 10843593]; teriflunomide [PMID 10076546]; thalidomide [PMID 16344495].
CXCR1 is in a complex with CXCL8 [PMID 14734786, 15561601]; LPAR1; RORA.